Gentiobiose
KEGG compound C08240

## Properties
  Formula: C12H22O11
  Exact mass: 342.1162
  Mol weight: 342.30

## Classification
  Compounds with biological roles > Carbohydrates > Oligosaccharides > Disaccharides

## Cross-references
  CAS: 554-91-6
  PubChem: 10439
  ChEBI: 28066 71422
  NIKKAJI: J10.207E
